antibiotic-JI-20B:2-oxoglutarate aminotransferase
KEGG reaction R11299

Equation
6'-Oxo-G418 + L-Glutamate <=> Antibiotic JI-20B + 2-Oxoglutarate

Compounds
- L-Glutamate (C00025, C5H9NO4)
- 2-Oxoglutarate (C00026, C5H6O5)
- Antibiotic JI-20B (C17705, C20H41N5O9)
- 6'-Oxo-G418 (C21268, C20H38N4O10)

Substrate-product pairs
- L-Glutamate / 2-Oxoglutarate (RC00006)
- Antibiotic JI-20B / 6'-Oxo-G418 (RC03409)

Pathways
- Neomycin, kanamycin and gentamicin biosynthesis (map00524)
- Biosynthesis of secondary metabolites (map01110)

Enzymes
- (EC 2.6.1.-)

Orthologs
- JI-20B transaminase / epimerase (genB2, K20597)
